Drug: Chloramphenicol (JP18/USP/INN)
KEGG drug D00104
Also called: Amphicol (TN); Chloromycetin (TN); Econochlor (TN)

Properties
- Formula: C11H12Cl2N2O5
- Exact mass: 322.0123
- Mol weight: 323.13
- Source: Streptomyces venezuelae, Streptomyces omiyaensis

Efficacy
- Antibacterial, Antirickettsial, Protein biosynthesis inhibitor

Targets
- 50S ribosomal subunit

Pathways of the targets
- Ribosome (ko03010)

Interactions
- CYP inhibition: CYP2C19

Class
- Antibacterial
- DG01576  Amphenicol type antibacterial
- Metabolizing enzyme inhibitor
- DG01933  CYP2C19 inhibitor

Classification
- Anatomical Therapeutic Chemical (ATC) classification > D DERMATOLOGICALS > D06 ANTIBIOTICS AND CHEMOTHERAPEUTICS FOR DERMATOLOGICAL USE > D06A ANTIBIOTICS FOR TOPICAL USE > D06AX Other antibiotics for topical use > D06AX02 Chloramphenicol
- Anatomical Therapeutic Chemical (ATC) classification > D DERMATOLOGICALS > D10 ANTI-ACNE PREPARATIONS > D10A ANTI-ACNE PREPARATIONS FOR TOPICAL USE > D10AF Antiinfectives for treatment of acne > D10AF03 Chloramphenicol
- Anatomical Therapeutic Chemical (ATC) classification > G GENITO URINARY SYSTEM AND SEX HORMONES > G01 GYNECOLOGICAL ANTIINFECTIVES AND ANTISEPTICS > G01A ANTIINFECTIVES AND ANTISEPTICS, EXCL. COMBINATIONS WITH CORTICOSTEROIDS > G01AA Antibiotics > G01AA05 Chloramphenicol
- Anatomical Therapeutic Chemical (ATC) classification > J ANTIINFECTIVES FOR SYSTEMIC USE > J01 ANTIBACTERIALS FOR SYSTEMIC USE > J01B AMPHENICOLS > J01BA Amphenicols > J01BA01 Chloramphenicol
- Anatomical Therapeutic Chemical (ATC) classification > S SENSORY ORGANS > S01 OPHTHALMOLOGICALS > S01A ANTIINFECTIVES > S01AA Antibiotics > S01AA01 Chloramphenicol
- Anatomical Therapeutic Chemical (ATC) classification > S SENSORY ORGANS > S02 OTOLOGICALS > S02A ANTIINFECTIVES > S02AA Antiinfectives > S02AA01 Chloramphenicol
- Anatomical Therapeutic Chemical (ATC) classification > S SENSORY ORGANS > S03 OPHTHALMOLOGICAL AND OTOLOGICAL PREPARATIONS > S03A ANTIINFECTIVES > S03AA Antiinfectives > S03AA08 Chloramphenicol
- USP drug classification > Antibacterials > Antibacterials, Other > Chloramphenicol
- Therapeutic category of drugs in Japan > 1  Agents affecting nervous system and sensory organs > 13  Agents affecting sensory organs > 131  Ophthalmic agents > 1317  Ophthalmic antibiotics
- Therapeutic category of drugs in Japan > 1  Agents affecting nervous system and sensory organs > 13  Agents affecting sensory organs > 132  Otic and nasal agents > 1325  Otolaryngologic antibiotics
- Therapeutic category of drugs in Japan > 2  Agents affecting individual organs > 25  Urogenital and anal organ agents > 252  Genital organ agents > 2521  Antibiotics
- Therapeutic category of drugs in Japan > 2  Agents affecting individual organs > 26  Epidermides > 263  Suppurative dermatosis agents > 2634  Antibiotics for external use
- Therapeutic category of drugs in Japan > 6  Agents against pathologic organisms and parasites > 61  Antibiotics > 615  Acting mainly on gram-positive bacteria, gram-negative bacteria, rickettsia and chlamydia > 6151  Chloramphenicols
- Classification of Japanese OTC drugs > Agents for integumentary system > 56 Purulent skin remedies
- Risk category of Japanese OTC drugs > Second-class OTC drugs > Inorganic and organic chemicals > Chloramphenicol
- Drug groups > Antibacterial > DG01576  Amphenicol type antibacterial > DG00399  Chloramphenicol
- Drug groups > Metabolizing enzyme inhibitor > DG01933  CYP2C19 inhibitor
- Antimicrobials > Antibacterials > Protein biosynthesis inhibitor > Amphenicol
- Drugs listed in the Japanese Pharmacopoeia > Chemicals
- Drug metabolizing enzymes and transporters [br08309.html] > Drug metabolizing enzymes
- Prodrugs [br08324.html]

Comment
- Natural product
- Amphenicol derivative
- Same as: C00918
- Therapeutic category: 1317 1325 2521 2634 6151
- ATC code: D06AX02 D10AF03 G01AA05 J01BA01 S01AA01 S02AA01 S03AA08
- Chemical structure group: DG00399
- Product (DG00399): D00104<JP> D02185<JP/US>
- Product (mixture): D04106<JP> D04753<JP>

Cross-references
- CAS: 56-75-7
- PubChem: 7847172
- ChEBI: 17698
- PDB-CCD: CLM[PDBj]
- LigandBox: D00104
- NIKKAJI: J2.802I
